Pathway: LPS lipid A biosynthesis
Organism: Shigella sonnei (strain Ss046)

Class: Bacterial outer membrane biogenesis

Member: Bifunctional protein GlmU, gene glmU (SSON_3889), UniProt Q3YVN4, EC 2.7.7.23, 2.3.1.157
  alpha-D-glucosamine 1-phosphate + acetyl-CoA = N-acetyl-alpha-D-glucosamine 1-phosphate + CoA + H(+) [RHEA:13725]
  N-acetyl-alpha-D-glucosamine 1-phosphate + UTP + H(+) = UDP-N-acetyl-alpha-D-glucosamine + diphosphate [RHEA:13509]
  Cofactors: Mg(2+)
  Location: Cytoplasm
  Evidence for the pathway: by sequence model
